# Polyketide sugar unit biosynthesis
KEGG reference pathway map00523
Class: Metabolism > Metabolism of terpenoids and polyketides

dTDP-L-mycarose biosynthesis (module M00798):
1) dTDP-4-oxo-6-deoxy-D-glucose => dTDP-3,4-dioxo-2,6-dideoxy-D-glucose. Reaction R05518: dTDP-4-oxo-6-deoxy-D-glucose <=> dTDP-3,4-dioxo-2,6-dideoxy-D-glucose + H2O [EC 4.2.1.159]. Catalysed by dTDP-4-dehydro-6-deoxy-alpha-D-glucopyranose 2,3-dehydratase (evaA, eryBVI, K16435).
2) dTDP-3,4-dioxo-2,6-dideoxy-D-glucose => dTDP-4-oxo-2,6-dideoxy-D-allose. Reaction R11051: dTDP-3,4-dioxo-2,6-dideoxy-D-glucose + NADPH + H+ <=> dTDP-4-oxo-2,6-dideoxy-D-allose + NADP+ [EC 1.1.1.-]. Catalysed by NDP-hexose C3-ketoreductase / dTDP-4-oxo-2-deoxy-alpha-D-pentos-2-ene 2,3-reductase (eryBII, tylCII, K13315).
3) dTDP-4-oxo-2,6-dideoxy-D-allose => dTDP-3-methyl-4-oxo-2,6-dideoxy-D-glucose. Reaction R08933: S-Adenosyl-L-methionine + dTDP-4-oxo-2,6-dideoxy-D-allose <=> S-Adenosyl-L-homocysteine + dTDP-3-methyl-4-oxo-2,6-dideoxy-D-glucose [EC 2.1.1.-]. Catalysed by NDP-4-keto-2,6-dideoxyhexose 3-C-methyltransferase (eryBIII, tylCIII, K13317).
4) Reaction R08934: dTDP-3-methyl-4-oxo-2,6-dideoxy-D-glucose <=> dTDP-3-methyl-4-oxo-2,6-dideoxy-L-allose [EC 5.1.3.-]. Catalysed by NDP-hexose 5-epimerase (tylCVII, tylK, K13316); 5-epimerase (evaD, eryBVII, K16438).
5) dTDP-3-methyl-4-oxo-2,6-dideoxy-L-allose => dTDP-L-mycarose. Reaction R06436: dTDP-3-methyl-4-oxo-2,6-dideoxy-L-allose + NADPH + H+ <=> dTDP-L-mycarose + NADP+ [EC 1.1.1.-]. Catalysed by dTDP-4-keto-6-deoxy-L-hexose 4-reductase (eryBIV, tylCIV, K13318).

dTDP-L-oleandrose biosynthesis (module M00799):
1) dTDP-4-oxo-6-deoxy-D-glucose => dTDP-3,4-dioxo-2,6-dideoxy-D-glucose. Reaction R05518 (evaA), as in step 1 of module M00798.
2) dTDP-3,4-dioxo-2,6-dideoxy-D-glucose => dTDP-4-oxo-2,6-dideoxy-D-allose. Reaction R11051 (eryBII), as in step 2 of module M00798.
3) Reaction R06433: dTDP-4-oxo-2,6-dideoxy-D-allose <=> dTDP-4-oxo-2,6-dideoxy-L-mannose [EC 5.1.3.-]. Catalysed by 5-epimerase (evaD, eryBVII, K16438).
4) dTDP-4-oxo-2,6-dideoxy-L-mannose => dTDP-3-O-methyl-4-oxo-2,6-dideoxy-L-mannose. Reaction R11041: S-Adenosyl-L-methionine + dTDP-4-oxo-2,6-dideoxy-L-mannose <=> S-Adenosyl-L-homocysteine + dTDP-3-O-methyl-4-oxo-2,6-dideoxy-L-mannose [EC 2.1.1.-]. Catalysed by 3-O-methyltransferase (aveBVII, avrH, K19856).
5) Reaction R11042: dTDP-3-O-methyl-4-oxo-2,6-dideoxy-L-mannose <=> dTDP-L-oleandrose. Catalysed by dTDP-4-keto-6-deoxy-L-hexose 4-reductase (aveBIV, avrE, K19857).

dTDP-D-forosamine biosynthesis (module M00802):
1) dTDP-4-oxo-6-deoxy-D-glucose => dTDP-3,4-dioxo-2,6-dideoxy-D-glucose. Reaction R05518 (evaA), as in step 1 of module M00798.
2) dTDP-3,4-dioxo-2,6-dideoxy-D-glucose => dTDP-4-oxo-2,6-dideoxy-D-glucose. Reaction R05526: dTDP-3,4-dioxo-2,6-dideoxy-D-glucose + NADPH + H+ <=> dTDP-4-oxo-2,6-dideoxy-D-glucose + NADP+ [EC 1.1.1.384]. Catalysed by dTDP-3,4-didehydro-2,6-dideoxy-alpha-D-glucose 3-reductase (spnN, oleW, K13327).
3) dTDP-4-oxo-2,6-dideoxy-D-glucose => dTDP-4-oxo-2,3,6-trideoxy-D-glucose. Reaction R08930: dTDP-4-oxo-2,6-dideoxy-D-glucose + Reduced ferredoxin + H+ <=> dTDP-4-oxo-2,3,6-trideoxy-D-glucose + H2O + Oxidized ferredoxin [EC 4.2.1.164]. Catalysed by dTDP-4-dehydro-2,6-dideoxy-D-glucose 3-dehydratase (spnQ, K13328).
4) dTDP-4-oxo-2,3,6-trideoxy-D-glucose => dTDP-4-amino-2,3,4,6-tetradeoxy-D-glucose. Reaction R08931: dTDP-4-oxo-2,3,6-trideoxy-D-glucose + L-Glutamate <=> dTDP-4-amino-2,3,4,6-tetradeoxy-D-glucose + 2-Oxoglutarate [EC 2.6.1.110]. Catalysed by dTDP-4-dehydro-2,3,6-trideoxy-D-glucose 4-aminotransferase (spnR, K13329).
5) dTDP-4-amino-2,3,4,6-tetradeoxy-D-glucose => dTDP-D-forosamine. Reaction R08932: dTDP-4-amino-2,3,4,6-tetradeoxy-D-glucose + 2 S-Adenosyl-L-methionine <=> dTDP-D-forosamine + 2 S-Adenosyl-L-homocysteine [EC 2.1.1.324]. Catalysed by dTDP-4-amino-2,3,4,6-tetradeoxy-D-glucose N,N-dimethyltransferase (spnS, K13330).

dTDP-L-megosamine biosynthesis (module M00800):
1) dTDP-4-oxo-6-deoxy-D-glucose => dTDP-3,4-dioxo-2,6-dideoxy-D-glucose. Reaction R05518 (evaA), as in step 1 of module M00798.
2) dTDP-3,4-dioxo-2,6-dideoxy-D-glucose => dTDP-3-amino-2,3,6-trideoxy-4-keto-D-glucose. Reaction R06631: dTDP-3,4-dioxo-2,6-dideoxy-D-glucose + L-Glutamate <=> dTDP-3-amino-2,3,6-trideoxy-4-keto-D-glucose + 2-Oxoglutarate [EC 2.6.1.-]. Catalysed by dTDP-3-amino-2,3,6-trideoxy-4-keto-D-glucose/dTDP-3-amino-3,4,6-trideoxy-alpha-D-glucose/dTDP-2,6-dideoxy-D-kanosamine transaminase (evaB, megDII, K16436).
3) dTDP-3-amino-2,3,6-trideoxy-4-keto-D-glucose => dTDP-3-N,N-dimethylamino-2,3,6-trideoxy-4-keto-D-glucose. Reaction R11045: 2 S-Adenosyl-L-methionine + dTDP-3-amino-2,3,6-trideoxy-4-keto-D-glucose <=> 2 S-Adenosyl-L-homocysteine + dTDP-3-N,N-dimethylamino-2,3,6-trideoxy-4-keto-D-glucose [EC 2.1.1.-]. Catalysed by dTDP-3-amino-2,3,6-trideoxy-4-keto-D-glucose/dTDP-3-amino-3,4,6-trideoxy-alpha-D-glucopyranose N,N-dimethyltransferase (megDIII, K13326).
4) Reaction R11046: dTDP-3-N,N-dimethylamino-2,3,6-trideoxy-4-keto-D-glucose <=> dTDP-3-N,N-dimethylamino-4-oxo-2,3,6-trideoxy-L-allose [EC 5.1.3.-]. Catalysed by 5-epimerase (evaD, eryBVII, K16438).
5) Reaction R11047: dTDP-3-N,N-dimethylamino-4-oxo-2,3,6-trideoxy-L-allose <=> dTDP-L-megosamine. Catalysed by dTDP-4-keto-6-deoxyhexose 4-ketoreductase (megDV, K13322).

dTDP-D-Fuc3NAc biosynthesis, Glc-1P => dTDP-D-Fuc3NAc (module M01023):
1) D-Glucose 1-phosphate => dTDP-glucose. Reaction R02328: dTTP + D-Glucose 1-phosphate <=> Diphosphate + dTDP-glucose [EC 2.7.7.24]. Catalysed by glucose-1-phosphate thymidylyltransferase (rfbA, rmlA, K00973); UDP-N-acetylglucosamine diphosphorylase / glucose-1-phosphate thymidylyltransferase / UDP-N-acetylgalactosamine diphosphorylase / glucosamine-1-phosphate N-acetyltransferase / galactosamine-1-phosphate N-acetyltransferase (K23144). Genes: E. coli rfbA, rffH.
2) dTDP-glucose => dTDP-4-oxo-6-deoxy-D-glucose. Reaction R06513: dTDP-glucose <=> dTDP-4-oxo-6-deoxy-D-glucose + H2O [EC 4.2.1.46]. Catalysed by dTDP-glucose 4,6-dehydratase (rfbB, rmlB, K01710). Genes: human TGDS; E. coli rfbB, rffG.
3) Reaction R09904: dTDP-4-oxo-6-deoxy-D-glucose <=> dTDP-3-dehydro-6-deoxy-alpha-D-galactopyranose [EC 5.3.2.3]. Catalysed by TDP-4-oxo-6-deoxy-alpha-D-glucose-3,4-oxoisomerase (fdtA, K20679).
4) dTDP-3-dehydro-6-deoxy-alpha-D-galactopyranose => dTDP-3-amino-3,6-dideoxy-alpha-D-galactopyranose. Reaction R09824: dTDP-3-amino-3,6-dideoxy-alpha-D-galactopyranose + 2-Oxoglutarate <=> dTDP-3-dehydro-6-deoxy-alpha-D-galactopyranose + L-Glutamate [EC 2.6.1.90]. Catalysed by dTDP-3-amino-3,6-dideoxy-alpha-D-galactopyranose transaminase (fdtB, K20680).
5) dTDP-3-amino-3,6-dideoxy-alpha-D-galactopyranose => dTDP-3-acetamido-3,6-dideoxy-alpha-D-galactopyranose. Reaction R09873: Acetyl-CoA + dTDP-3-amino-3,6-dideoxy-alpha-D-galactopyranose <=> CoA + dTDP-3-acetamido-3,6-dideoxy-alpha-D-galactopyranose [EC 2.3.1.197]. Catalysed by dTDP-3-amino-3,6-dideoxy-alpha-D-galactopyranose 3-N-acetyltransferase (fdtC, K20681).

dTDP-D-desosamine biosynthesis (module M00797):
1) dTDP-4-oxo-6-deoxy-D-glucose => dTDP-4-amino-4,6-dideoxy-D-glucose. Reaction R02773: dTDP-4-amino-4,6-dideoxy-D-glucose + 2-Oxoglutarate <=> dTDP-4-oxo-6-deoxy-D-glucose + L-Glutamate [EC 2.6.1.33]. Catalysed by dTDP-4-amino-4,6-dideoxy-D-glucose transaminase (desI, eryCIV, K13308); dTDP-4-amino-4,6-dideoxy-D-glucose/dTDP-4-amino-2,4-dideoxy-beta-L-xylose transaminase (calS13, atmS13, K21328).
2) dTDP-4-amino-4,6-dideoxy-D-glucose => dTDP-3-oxo-4,6-dideoxy-D-glucose. Reaction R08583: dTDP-4-amino-4,6-dideoxy-D-glucose + S-Adenosyl-L-methionine + Reduced acceptor <=> dTDP-3-oxo-4,6-dideoxy-D-glucose + Ammonia + L-Methionine + 5'-Deoxyadenosine + Acceptor [EC 4.3.1.30]. Catalysed by dTDP-4-amino-4,6-dideoxy-D-glucose ammonia-lyase (desII, eryCV, K13309).
3) dTDP-3-oxo-4,6-dideoxy-D-glucose => dTDP-3-amino-3,4,6-trideoxy-D-glucose. Reaction R06426: dTDP-3-oxo-4,6-dideoxy-D-glucose + L-Glutamate <=> dTDP-3-amino-3,4,6-trideoxy-D-glucose + 2-Oxoglutarate [EC 2.6.1.106]. Catalysed by dTDP-3-amino-3,4,6-trideoxy-alpha-D-glucose transaminase (desV, eryCI, K13310); dTDP-3-amino-2,3,6-trideoxy-4-keto-D-glucose/dTDP-3-amino-3,4,6-trideoxy-alpha-D-glucose/dTDP-2,6-dideoxy-D-kanosamine transaminase (evaB, megDII, K16436).
4) dTDP-3-amino-3,4,6-trideoxy-D-glucose => dTDP-D-desosamine. Reaction R06427: dTDP-3-amino-3,4,6-trideoxy-D-glucose + 2 S-Adenosyl-L-methionine <=> dTDP-D-desosamine + 2 S-Adenosyl-L-homocysteine [EC 2.1.1.234]. Catalysed by dTDP-3-amino-3,4,6-trideoxy-alpha-D-glucopyranose N,N-dimethyltransferase (desVI, eryCVI, K13311); dTDP-3-amino-2,3,6-trideoxy-4-keto-D-glucose/dTDP-3-amino-3,4,6-trideoxy-alpha-D-glucopyranose N,N-dimethyltransferase (megDIII, K13326).

dTDP-L-olivose biosynthesis (module M00801):
1) dTDP-4-oxo-6-deoxy-D-glucose => dTDP-3,4-dioxo-2,6-dideoxy-D-glucose. Reaction R05518 (evaA), as in step 1 of module M00798.
2) dTDP-3,4-dioxo-2,6-dideoxy-D-glucose => dTDP-4-oxo-2,6-dideoxy-D-glucose. Reaction R05526 (spnN), as in step 2 of module M00802.
3) Reaction R08597: dTDP-4-oxo-2,6-dideoxy-D-glucose <=> dTDP-4-oxo-2,6-dideoxy-L-mannose [EC 5.1.3.-]. Catalysed by dTDP-4-oxo-2,6-dideoxy-D-glucose 3,5-epimerase (oleL, K19858).
4) dTDP-4-oxo-2,6-dideoxy-L-mannose => dTDP-L-olivose. Reaction R06434: dTDP-4-oxo-2,6-dideoxy-L-mannose + NADPH + H+ <=> dTDP-L-olivose + NADP+. Catalysed by 4-ketoreductase (oleU, K13319).

dTDP-D-angolosamine biosynthesis (module M00803):
1) dTDP-4-oxo-6-deoxy-D-glucose => dTDP-3,4-dioxo-2,6-dideoxy-D-glucose. Reaction R05518 (evaA), as in step 1 of module M00798.
2) Reaction R08927: dTDP-3,4-dioxo-2,6-dideoxy-D-glucose <=> dTDP-3-oxo-2,6-dideoxy-D-glucose. Catalysed by dTDP-4-keto-6-deoxyhexose reductase (ang14, K19859).
3) Reaction R08928: dTDP-3-oxo-2,6-dideoxy-D-glucose <=> dTDP-2,6-dideoxy-D-kanosamine. Catalysed by dTDP-3-amino-2,3,6-trideoxy-4-keto-D-glucose/dTDP-3-amino-3,4,6-trideoxy-alpha-D-glucose/dTDP-2,6-dideoxy-D-kanosamine transaminase (evaB, megDII, K16436).
4) Reaction R08929: dTDP-2,6-dideoxy-D-kanosamine <=> dTDP-D-angolosamine. Catalysed by N,N-dimethyltransferase (angMI, K13332).

dTDP-L-Rha biosynthesis, Glc-1P => dTDP-L-Rha (module M00793):
1) D-Glucose 1-phosphate => dTDP-glucose. Reaction R02328 (rfbA, UDP-N-acetylglucosamine diphosphorylase / glucose-1-phosphate thymidylyltransferase / UDP-N-acetylgalactosamine diphosphorylase / glucosamine-1-phosphate N-acetyltransferase / galactosamine-1-phosphate N-acetyltransferase), as in step 1 of module M01023.
2) dTDP-glucose => dTDP-4-oxo-6-deoxy-D-glucose. Reaction R06513 (rfbB), as in step 2 of module M01023.
3) Reaction R06514: dTDP-4-oxo-6-deoxy-D-glucose <=> dTDP-4-dehydro-beta-L-rhamnose [EC 5.1.3.13]. Catalysed by dTDP-4-dehydrorhamnose 3,5-epimerase (rfbC, rmlC, K01790); dTDP-4-dehydrorhamnose 3,5-epimerase/reductase (rfbCD, rmlCD, K23987). Genes: E. coli rfbC.
4) dTDP-4-dehydro-beta-L-rhamnose => dTDP-L-rhamnose. Reaction R02777: dTDP-L-rhamnose + NADP+ <=> dTDP-4-dehydro-beta-L-rhamnose + NADPH + H+ [EC 1.1.1.133]. Catalysed by dTDP-4-dehydrorhamnose reductase (rfbD, rmlD, K00067); dTDP-4-dehydrorhamnose 3,5-epimerase/reductase (rfbCD, rmlCD, K23987). Genes: E. coli rfbD.

dTDP-6-deoxy-L-Tal biosynthesis, Glc-1P => dTDP-6-deoxy-L-Tal (module M01022):
1) D-Glucose 1-phosphate => dTDP-glucose. Reaction R02328 (rfbA, UDP-N-acetylglucosamine diphosphorylase / glucose-1-phosphate thymidylyltransferase / UDP-N-acetylgalactosamine diphosphorylase / glucosamine-1-phosphate N-acetyltransferase / galactosamine-1-phosphate N-acetyltransferase), as in step 1 of module M01023.
2) dTDP-glucose => dTDP-4-oxo-6-deoxy-D-glucose. Reaction R06513 (rfbB), as in step 2 of module M01023.
3) dTDP-4-oxo-6-deoxy-D-glucose => dTDP-4-dehydro-beta-L-rhamnose. Reaction R06514 (rfbC, rfbCD), as in step 3 of module M00793.
4) dTDP-4-dehydro-beta-L-rhamnose => dTDP-6-deoxy-beta-L-talose. Reaction R10190: dTDP-6-deoxy-beta-L-talose + NAD+ <=> dTDP-4-dehydro-beta-L-rhamnose + NADH + H+ [EC 1.1.1.339, 1.1.1.344]. Catalysed by dTDP-6-deoxy-L-talose 4-dehydrogenase (NAD+) (tll, K19180); dTDP-6-deoxy-L-talose 4-dehydrogenase [NAD(P)+] (tal, K19652). Alternatively: Reaction R02776: dTDP-6-deoxy-beta-L-talose + NADP+ <=> dTDP-4-dehydro-beta-L-rhamnose + NADPH + H+ [EC 1.1.1.134, 1.1.1.344]. Catalysed by dTDP-6-deoxy-L-talose 4-dehydrogenase [NAD(P)+] (tal, K19652).

dTDP-D-Fucf biosynthesis, Glc-1P => dTDP-D-Fucf (module M01027):
1) D-Glucose 1-phosphate => dTDP-glucose. Reaction R02328 (rfbA, UDP-N-acetylglucosamine diphosphorylase / glucose-1-phosphate thymidylyltransferase / UDP-N-acetylgalactosamine diphosphorylase / glucosamine-1-phosphate N-acetyltransferase / galactosamine-1-phosphate N-acetyltransferase), as in step 1 of module M01023.
2) dTDP-glucose => dTDP-4-oxo-6-deoxy-D-glucose. Reaction R06513 (rfbB), as in step 2 of module M01023.
3) dTDP-4-oxo-6-deoxy-D-glucose => dTDP-D-fucose. Reaction R05687: dTDP-D-fucose + NADP+ <=> dTDP-4-oxo-6-deoxy-D-glucose + NADPH + H+ [EC 1.1.1.266]. Catalysed by dTDP-4-dehydro-6-deoxyglucose reductase (fcd, K13306).
4) Reaction R10536: dTDP-D-fucose <=> dTDP-alpha-D-fucofuranose [EC 5.4.99.59]. Catalysed by dTDP-fucopyranose mutase (fcf2, K20678).

dTDP-D-mycaminose biosynthesis (module M00796):
1) Reaction R06424: dTDP-4-oxo-6-deoxy-D-glucose <=> dTDP-3-oxo-6-deoxy-D-glucose [EC 5.3.2.4]. Catalysed by TDP-4-oxo-6-deoxy-alpha-D-glucose-3,4-oxoisomerase (tyl1a, K19853).
2) dTDP-3-oxo-6-deoxy-D-glucose => dTDP-3-amino-3,6-dideoxy-D-glucose. Reaction R06423: dTDP-3-oxo-6-deoxy-D-glucose + L-Glutamate <=> dTDP-3-amino-3,6-dideoxy-D-glucose + 2-Oxoglutarate [EC 2.6.1.89]. Catalysed by dTDP-3-amino-3,6-dideoxy-alpha-D-glucopyranose transaminase (tylB, K19854).
3) dTDP-3-amino-3,6-dideoxy-D-glucose => dTDP-D-mycaminose. Reaction R06439: dTDP-3-amino-3,6-dideoxy-D-glucose + 2 S-Adenosyl-L-methionine <=> dTDP-D-mycaminose + 2 S-Adenosyl-L-homocysteine + 2 H+ [EC 2.1.1.235]. Catalysed by dTDP-3-amino-3,6-dideoxy-alpha-D-glucopyranose N,N-dimethyltransferase (tylMI, K13307).

dTDP-beta-L-noviose biosynthesis (module M00795):
1) Reaction R06437: dTDP-4-oxo-6-deoxy-D-glucose <=> dTDP-4-oxo-6-deoxy-D-allose [EC 5.1.3.27]. Catalysed by dTDP-4-dehydro-6-deoxy-D-glucose 3-epimerase (tylJ, gerF, K13312); dTDP-4-dehydro-6-deoxy-D-glucose 3-epimerase (novW, K19855).
2) dTDP-4-oxo-6-deoxy-D-allose => dTDP-4-oxo-5-C-methyl-L-rhamnose. Reaction R11020: S-Adenosyl-L-methionine + dTDP-4-oxo-6-deoxy-D-allose <=> S-Adenosyl-L-homocysteine + dTDP-4-oxo-5-C-methyl-L-rhamnose [EC 2.1.1.-]. Catalysed by C-methyltransferase (novU, K12710).
3) dTDP-4-oxo-5-C-methyl-L-rhamnose => dTDP-5-dimethyl-L-lyxose. Reaction R10459: dTDP-4-oxo-5-C-methyl-L-rhamnose + NADH + H+ <=> dTDP-5-dimethyl-L-lyxose + NAD+ [EC 1.1.1.-]. Catalysed by dTDP-4-keto-6-deoxyhexose reductase (novS, K17625).

dTDP-6-deoxy-D-allose biosynthesis (module M00794):
1) dTDP-4-oxo-6-deoxy-D-glucose => dTDP-4-oxo-6-deoxy-D-allose. Reaction R06437 (tylJ, novW), as in step 1 of module M00795.
2) dTDP-4-oxo-6-deoxy-D-allose => dTDP-6-deoxy-D-allose. Reaction R06438: dTDP-6-deoxy-D-allose + NAD+ <=> dTDP-4-oxo-6-deoxy-D-allose + NADH + H+ [EC 1.1.1.364]. Catalysed by dTDP-4-dehydro-6-deoxy-alpha-D-gulose 4-ketoreductase (tylD, gerKI, K13313). Alternatively: Reaction R10573: dTDP-6-deoxy-D-allose + NADP+ <=> dTDP-4-oxo-6-deoxy-D-allose + NADPH + H+ [EC 1.1.1.364]. Catalysed by dTDP-4-dehydro-6-deoxy-alpha-D-gulose 4-ketoreductase (tylD, gerKI, K13313).

Further reactions:
dTDP-4-oxo-6-deoxy-D-glucose => dTDP-L-rhamnose. Reaction R08935: dTDP-L-rhamnose + NADP+ <=> dTDP-4-oxo-6-deoxy-D-glucose + NADPH + H+ [EC 1.1.1.-]. Catalysed by 3,5-epimerase/4-reductase (UER1, K12451). Genes: Arabidopsis NRS/ER.
dTDP-L-rhamnose => dTDP-3-O-methyl-beta-L-rhamnose. Reaction R11469: S-Adenosyl-L-methionine + dTDP-L-rhamnose <=> S-Adenosyl-L-homocysteine + dTDP-3-O-methyl-beta-L-rhamnose [EC 2.1.1.-]. Catalysed by dTDP-rhamnose C3-O-methyltransferase (calS11, K21325).
dTDP-3,4-dioxo-2,6-dideoxy-D-glucose => Maltol. Reaction R06443: dTDP-3,4-dioxo-2,6-dideoxy-D-glucose <=> Maltol + dTDP.
Reaction R11470: dTDP-4-oxo-2,6-dideoxy-D-allose <=> dTDP-4-deoxy-4-thio-alpha-D-digitoxose. Catalysed by C-S lyase (calS4, K21330).
dTDP-glucose => dTDP-D-glucuronate. Reaction R11471: dTDP-glucose + 2 NAD+ + H2O <=> dTDP-D-glucuronate + 2 NADH + 2 H+ [EC 1.1.1.-]. Catalysed by dTDP-alpha-D-glucose dehydrogenase (calS8, atmS8, K21331).
dTDP-D-glucuronate => dTDP-4-oxo-alpha-D-xylose. Reaction R11472: dTDP-D-glucuronate + NAD+ <=> dTDP-4-oxo-alpha-D-xylose + CO2 + NADH + H+ [EC 1.1.1.-]. Catalysed by dTDP-alpha-D-glucuronic acid decarboxylase (calS9, atmS9, K21332).
Reaction R11466: dTDP-4-oxo-alpha-D-xylose <=> dTDP-3-methyl-4-oxo-alpha-D-ribopyranose [EC 2.1.1.-]. Catalysed by C-methyltransferase (mdpA4, K21336).
Reaction R11467: dTDP-3-methyl-4-oxo-alpha-D-ribopyranose <=> dTDP-madurosamine. Catalysed by aminotransferase (mdpA5, K21337).
dTDP-4-oxo-alpha-D-xylose => dTDP-4-oxo-2-deoxy-alpha-D-pentos-2-ene. Reaction R11473: dTDP-4-oxo-alpha-D-xylose <=> dTDP-4-oxo-2-deoxy-alpha-D-pentos-2-ene + H2O [EC 4.2.1.-]. Catalysed by dTDP-4-oxo-alpha-D-xylose 2,3-dehydratase (calS14, atmS14, K21333).
dTDP-4-oxo-2-deoxy-alpha-D-pentos-2-ene => dTDP-4-oxo-2-deoxy-beta-L-xylose. Reaction R11474: dTDP-4-oxo-2-deoxy-alpha-D-pentos-2-ene + NADPH + H+ <=> dTDP-4-oxo-2-deoxy-beta-L-xylose + NADP+ [EC 1.1.1.-]. Catalysed by NDP-hexose C3-ketoreductase / dTDP-4-oxo-2-deoxy-alpha-D-pentos-2-ene 2,3-reductase (eryBII, tylCII, K13315).
dTDP-4-oxo-2-deoxy-beta-L-xylose => dTDP-4-amino-2,4-dideoxy-beta-L-xylose. Reaction R11475: dTDP-4-amino-2,4-dideoxy-beta-L-xylose + 2-Oxoglutarate <=> dTDP-4-oxo-2-deoxy-beta-L-xylose + L-Glutamate [EC 2.6.1.-]. Catalysed by dTDP-4-amino-4,6-dideoxy-D-glucose/dTDP-4-amino-2,4-dideoxy-beta-L-xylose transaminase (calS13, atmS13, K21328).
dTDP-4-amino-2,4-dideoxy-beta-L-xylose => dTDP-4-methylamino-2,4-dideoxy-beta-L-xylose. Reaction R11476: S-Adenosyl-L-methionine + dTDP-4-amino-2,4-dideoxy-beta-L-xylose <=> S-Adenosyl-L-homocysteine + dTDP-4-methylamino-2,4-dideoxy-beta-L-xylose [EC 2.1.1.-]. Catalysed by dTDP-4-amino-2,4-dideoxy-beta-L-xylose N-methyltransferase (calS10, atmS10, K21335).
dTDP-3-amino-3,6-dideoxy-alpha-D-galactopyranose => dTDP-3-dimethylamino-3,6-dideoxy-alpha-D-galactopyranose. Reaction R09821: dTDP-3-amino-3,6-dideoxy-alpha-D-galactopyranose + 2 S-Adenosyl-L-methionine <=> dTDP-3-dimethylamino-3,6-dideoxy-alpha-D-galactopyranose + 2 S-Adenosyl-L-homocysteine [EC 2.1.1.236]. Catalysed by dTDP-3-amino-3,6-dideoxy-alpha-D-galactopyranose N,N-dimethyltransferase (ravNMT, K20682).
dTDP-4-amino-4,6-dideoxy-D-glucose => dTDP-4-hydroxyamino-4,6-dideoxy-alpha-D-glucose. Reaction R11468: dTDP-4-amino-4,6-dideoxy-D-glucose + Reduced ferredoxin + Oxygen <=> dTDP-4-hydroxyamino-4,6-dideoxy-alpha-D-glucose + Oxidized ferredoxin + H2O [EC 1.14.15.-]. Catalysed by aminosugar N-oxygenase (calE10, K21329).
Reaction R10279: dTDP-6-deoxy-beta-L-talose <=> dTDP-L-rhamnose [EC 5.1.3.25]. Catalysed by dTDP-L-rhamnose 4-epimerase (wbiB, K17947).
Reaction R11464: dTDP-4-oxo-5-C-methyl-L-rhamnose <=> dTDP-4-amino-4,6-dideoxy-5-C-methyl-D-allose. Catalysed by aminotransferase (sgcA4, K21326).
Reaction R11465: dTDP-4-amino-4,6-dideoxy-5-C-methyl-D-allose <=> dTDP-4-dimethylamino-4,6-dideoxy-5-C-methyl-D-allose [EC 2.1.1.-]. Catalysed by N-methyltransferase (sgcA5, K21327).

Other compounds on the map:
dTDP-4-ethylamino-3-O-methyl-2,4-dideoxy-L-threo-pentopyranose (C21356)

Modules:
dTDP-6-deoxy-D-allose biosynthesis (M00794)
dTDP-D-mycaminose biosynthesis (M00796)
dTDP-D-desosamine biosynthesis (M00797)
dTDP-L-mycarose biosynthesis (M00798)
dTDP-L-oleandrose biosynthesis (M00799)
dTDP-L-olivose biosynthesis (M00801)
dTDP-D-forosamine biosynthesis (M00802)
dTDP-D-angolosamine biosynthesis (M00803)
dTDP-L-Rha biosynthesis, Glc-1P => dTDP-L-Rha (M00793)
dTDP-L-megosamine biosynthesis (M00800)
dTDP-beta-L-noviose biosynthesis (M00795)
dTDP-D-Fuc3NAc biosynthesis, Glc-1P => dTDP-D-Fuc3NAc (M01023)
dTDP-6-deoxy-L-Tal biosynthesis, Glc-1P => dTDP-6-deoxy-L-Tal (M01022)
dTDP-D-Fucf biosynthesis, Glc-1P => dTDP-D-Fucf (M01027)

Related pathways:
Novobiocin biosynthesis (map00401)
Staurosporine biosynthesis (map00404)
Amino sugar and nucleotide sugar metabolism (map00520)
Streptomycin biosynthesis (map00521)
Biosynthesis of 12-, 14- and 16-membered macrolides (map00522)
Biosynthesis of enediyne antibiotics (map01059)

References:
Rawlings BJ. Type I polyketide biosynthesis in bacteria (Part A--erythromycin biosynthesis). Nat Prod Rep 18:190-227 (2001) doi:10.1039/b009329g
Rawlings BJ. Type I polyketide biosynthesis in bacteria (part B). Nat Prod Rep 18:231-81 (2001) doi:10.1039/B100191O
Wohlert S et al. Insights about the biosynthesis of the avermectin deoxysugar L-oleandrose through heterologous expression of Streptomyces avermitilis deoxysugar genes in Streptomyces lividans. Chem Biol 8:681-700 (2001) doi:10.1016/S1074-5521(01)00043-6
Bate N et al. The mycarose-biosynthetic genes of Streptomyces fradiae, producer of tylosin. Microbiology 146 ( Pt 1):139-46 (2000) doi:10.1099/00221287-146-1-139
Amann S et al. (Chemo)enzymatic synthesis of dTDP-activated 2,6-dideoxysugars as building blocks of polyketide antibiotics. Carbohydr Res 335:23-32 (2001) doi:10.1016/S0008-6215(01)00195-1
Thibodeaux CJ et al. Unusual sugar biosynthesis and natural product glycodiversification. Nature 446:1008-16 (2007) doi:10.1038/nature05814
Volchegursky Y et al. Biosynthesis of the anti-parasitic agent megalomicin: transformation of erythromycin to megalomicin in Saccharopolyspora erythraea. Mol Microbiol 37:752-62 (2000) doi:10.1046/j.1365-2958.2000.02059.x
Mironov VA et al. Biogenesis and regulation of biosynthesis of erythromycins in Saccharopolyspora. Appl Biochem Microbiol 40:531-541 (2004) doi:10.1023/B:ABIM.0000046985.66328.7a
Tello M et al. Characterisation of Streptomyces spheroides NovW and revision of its functional assignment to a dTDP-6-deoxy-D-xylo-4-hexulose 3-epimerase. Chem Commun (Camb) 1079-81 (2006) doi:10.1039/b515763c
Takahashi H et al. Biosynthesis of TDP-l-mycarose: the specificity of a single enzyme governs the outcome of the pathway. J Am Chem Soc 127:9340-1 (2005) doi:10.1021/ja051409x
Aguirrezabalaga I et al. Identification and expression of genes involved in biosynthesis of L-oleandrose and its intermediate L-olivose in the oleandomycin producer Streptomyces antibioticus. Antimicrob Agents Chemother 44:1266-75 (2000) doi:10.1128/AAC.44.5.1266-1275.2000
Rodriguez L et al. Functional analysis of OleY L-oleandrosyl 3-O-methyltransferase of the oleandomycin biosynthetic pathway in Streptomyces antibioticus. J Bacteriol 183:5358-63 (2001) doi:10.1128/JB.183.18.5358-5363.2001
Useglio M et al. TDP-L-megosamine biosynthesis pathway elucidation and megalomicin a production in Escherichia coli. Appl Environ Microbiol 76:3869-77 (2010) doi:10.1128/AEM.03083-09
Liu W et al. Biosynthesis of the enediyne antitumor antibiotic C-1027. Science 297:1170-3 (2002) doi:10.1126/science.1072110
Van Lanen SG et al. Characterization of the maduropeptin biosynthetic gene cluster from Actinomadura madurae ATCC 39144 supporting a unifying paradigm for enediyne biosynthesis. J Am Chem Soc 129:13082-94 (2007) doi:10.1021/ja073275o
Gao Q et al. Deciphering indolocarbazole and enediyne aminodideoxypentose biosynthesis through comparative genomics: insights from the AT2433 biosynthetic locus. Chem Biol 13:733-43 (2006) doi:10.1016/j.chembiol.2006.05.009
Simkhada D et al. Cloning and characterization of CalS7 from Micromonospora echinospora sp. calichensis as a glucose-1-phosphate nucleotidyltransferase. Biotechnol Lett 31:147-53 (2009) doi:10.1007/s10529-008-9844-9
Singh S et al. A general NMR-based strategy for the in situ characterization of sugar-nucleotide-dependent biosynthetic pathways. Org Lett 16:3220-3 (2014) doi:10.1021/ol501241a
Singh S et al. Structural and functional characterization of CalS11, a TDP-rhamnose 3'-O-methyltransferase involved in calicheamicin biosynthesis. ACS Chem Biol 8:1632-9 (2013) doi:10.1021/cb400068k
Liang ZX. Complexity and simplicity in the biosynthesis of enediyne natural products. Nat Prod Rep 27:499-528 (2010) doi:10.1039/b908165h
Singh S et al. Structural Characterization of CalS8, a TDP-alpha-D-Glucose Dehydrogenase Involved in Calicheamicin Aminodideoxypentose Biosynthesis. J Biol Chem 290:26249-58 (2015) doi:10.1074/jbc.M115.673459
Peltier-Pain P et al. Characterization of Early Enzymes Involved in TDP-Aminodideoxypentose Biosynthesis en Route to Indolocarbazole AT2433. Chembiochem 16:2141-6 (2015) doi:10.1002/cbic.201500365
Singh S et al. Structural characterization of AtmS13, a putative sugar aminotransferase involved in indolocarbazole AT2433 aminopentose biosynthesis. Proteins 83:1547-54 (2015) doi:10.1002/prot.24844
PubMed ids linked to this entry: 10658660, 10770761, 10972798, 11336289, 11451669, 11476481, 11514520, 11553351, 12183628, 15984840, 16514445, 16873021, 17460661, 17918933, 18807197, 20336235, 20418422, 23662776, 24911465, 26061967, 26240141, 26289554
